ABCB11
Organism: Homo sapiens
Identifier: O95342
Protein name: Bile salt export pump

Regulation collected from pathway and interaction resources:
NR1H4 (Bile acid receptor) induces transcription of ABCB11 [ARACNe-GTEx, DoRothEA-A, ExTRI, GEREDB, HTRI, HTRIdb, IntAct, KEGG, NTNU.Curated, TRRUST, DoRothEA confidence A; PMID 11387316, 11870371, 12052824, 12135489, 15471871, 16371446, 16819395, 17135343, 18270374, 18668687, 19833092, 22345554, 23546875]
RXRA (Retinoic acid receptor RXR-alpha) induces transcription of ABCB11 [DoRothEA-A, ExTRI, HTRI, HTRIdb, NTNU.Curated, TRRUST, DoRothEA confidence A; PMID 11387316, 23546875]
AR (Androgen receptor) regulates transcription of ABCB11 [HTRIdb; PMID 20610535]
NR5A2 (Nuclear receptor subfamily 5 group A member 2) induces transcription of ABCB11 [ExTRI, TRRUST, DoRothEA confidence D; PMID 18270374]
hsa-miR-199a-5p targets the mRNA of ABCB11 [miRTarBase; PMID 34774795]
hsa-miR-33a-5p targets the mRNA of ABCB11 [miRTarBase; PMID 22767443]
Small molecules without a cited paper, each acts on ABCB11: 208908, 30323, 31703 [CancerDrugsDB]
Binding partners, no direction known: BFAR [KEGG]

Intercellular roles and location: cell surface, intracellular, plasma membrane, receptor, transmembrane, transporter